trecadrine
Rattus norvegicus, Comparative Toxicogenomics Database, MeSH C101319

Effects on cell and tissue processes:
- trecadrine results in increased lipid catabolic process, in Adipocytes, White (PMID 11408957)
- Yohimbine promotes the reaction [trecadrine results in increased lipid catabolic process], in Adipocytes, White (PMID 11408957)
